A KEGG ortholog group

[Functional classification]
  KEGG Orthology (KO) > Brite Hierarchies > Protein families: metabolism > Peptidases and inhibitors
  Peptidases and inhibitors > Serine peptidases > Family S1: chymotrypsin family

This ortholog is kallikrein 15.
KEGG ortholog K09623
Symbol: KLK15
EC: 3.4.21.-

[Genes in model organisms]
  Homo sapiens (human): KLK15
  Mus musculus (house mouse): Klk15
  Rattus norvegicus (rat): Klk15

[References]
  Rabien A et al. KLK15 is a prognostic marker for progression-free survival in patients with radical prostatectomy. Int J Cancer 127:2386-94 (2010) PMID:20473923
